Organism: Leuconostoc mesenteroides subsp. mesenteroides (strain ATCC 8293 / DSM 20343 / BCRC 11652 / CCM 1803 / JCM 6124 / NCDO 523 / NBRC 100496 / NCIMB 8023 / NCTC 12954 / NRRL B-1118 / 37Y)

Sub-pathway: N(2)-acetyl-L-ornithine from L-glutamate
Step 2 of 4: Acetylglutamate kinase, gene argB (LEUM_0058), UniProt Q040B2, EC 2.7.2.8
  N-acetyl-L-glutamate + ATP = N-acetyl-L-glutamyl 5-phosphate + ADP [RHEA:14629]
  Location: Cytoplasm
  Evidence for the pathway: by sequence model

Sub-pathway: carbamoyl phosphate from bicarbonate
Step 1 of 1: Carbamoyl phosphate synthase large chain, gene carB (LEUM_1207), UniProt Q03WW7, EC 6.3.4.16, 6.3.5.5
  hydrogencarbonate + L-glutamine + 2 ATP + H2O = carbamoyl phosphate + L-glutamate + 2 ADP + phosphate + 2 H(+) [RHEA:18633]
  hydrogencarbonate + NH4(+) + 2 ATP = carbamoyl phosphate + 2 ADP + phosphate + 2 H(+) [RHEA:18029]
  Cofactors: Mg(2+), Mn(2+)
  Evidence for the pathway: by sequence model

Sub-pathway: L-arginine from L-ornithine and carbamoyl phosphate
Step 2 of 3: Argininosuccinate synthase, gene argG (LEUM_1459), UniProt Q03W70, EC 6.3.4.5
  L-citrulline + L-aspartate + ATP = 2-(N(omega)-L-arginino)succinate + AMP + diphosphate + H(+) [RHEA:10932]
  Location: Cytoplasm
  Evidence for the pathway: by sequence model
Step 3 of 3: Argininosuccinate lyase, gene argH (LEUM_1458), UniProt Q03W71, EC 4.3.2.1
  2-(N(omega)-L-arginino)succinate = fumarate + L-arginine [RHEA:24020]
  Location: Cytoplasm
  Evidence for the pathway: by sequence model

Pathway: L-arginine biosynthesis (amino-acid biosynthesis) in Leuconostoc mesenteroides subsp. mesenteroides (strain ATCC 8293 / DSM 20343 / BCRC 11652 / CCM 1803 / JCM 6124 / NCDO 523 / NBRC 100496 / NCIMB 8023 / NCTC 12954 / NRRL B-1118 / 37Y).
